Organism: Mus musculus

Ligands in cell-cell communication lists:
Lama1 (Laminin subunit alpha-1): listed by CellChatDB v2, ConnectomeDB2025, LIANA mouse consensus, NicheNet v1, OmniPath ligrecextra; LAMININ signalling; ecm-receptor; KEGG: mmu04512; inferred from the human pair; stimulation; PMID 10207021, 16709410, 7925941, 11798066
Lama2 (Laminin subunit alpha-2): listed by CellChatDB v2, ConnectomeDB2025, LIANA mouse consensus, NicheNet v1, OmniPath ligrecextra; LAMININ signalling; ecm-receptor; KEGG: mmu04512; predicted; stimulation; PMID 16709410, 27526028, 30530204, 7925941
Lamb1 (Laminin subunit beta-1): listed by CellChatDB v2, ConnectomeDB2025, LIANA mouse consensus, NicheNet v1, OmniPath ligrecextra; LAMININ signalling; ecm-receptor; KEGG: mmu04512; inferred from the human pair; predicted; stimulation; PMID 16709410, 7925941
Agrn (Agrin): listed by CellChatDB v2, ConnectomeDB2025, LIANA mouse consensus, NicheNet v1; AGRN signalling; ecm-receptor; KEGG: mmu04512; inferred from the human pair; PMID 28581497
Hspg2 (Basement membrane-specific heparan sulfate proteoglycan core protein): listed by CellChatDB v2, ConnectomeDB2025, LIANA mouse consensus, NicheNet v1; HSPG signalling; ecm-receptor; KEGG: mmu04512; inferred from the human pair; PMID 25646087
Lama4 (Laminin subunit alpha-4): listed by CellChatDB v2, ConnectomeDB2025, LIANA mouse consensus, OmniPath ligrecextra; LAMININ signalling; ecm-receptor; KEGG: mmu04512; inferred from the human pair; PMID 10934193, 16709410
Lama5 (Laminin subunit alpha-5): listed by CellChatDB v2, ConnectomeDB2025, LIANA mouse consensus, OmniPath ligrecextra; LAMININ signalling; ecm-receptor; KEGG: mmu04512; inferred from the human pair; stimulation; PMID 14701821, 16709410, 10207021
Lamb2 (Laminin subunit beta-2): listed by CellChatDB v2, ConnectomeDB2025, LIANA mouse consensus, OmniPath ligrecextra; LAMININ signalling; ecm-receptor; KEGG: mmu04512; inferred from the human pair; stimulation; PMID 16709410, 7925941
Lamc3 (Laminin subunit gamma-3): listed by CellChatDB v2, LIANA mouse consensus, NicheNet v1, OmniPath ligrecextra; LAMININ signalling; ecm-receptor; KEGG: mmu04512; stimulation
Lamb3 (Laminin subunit beta-3): listed by CellChatDB v2, LIANA mouse consensus, OmniPath ligrecextra; LAMININ signalling; ecm-receptor; KEGG: mmu04512; stimulation
Lamc1 (Laminin subunit gamma-1): listed by CellChatDB v2, ConnectomeDB2025, LIANA mouse consensus; LAMININ signalling; ecm-receptor; KEGG: mmu04512; inferred from the human pair; PMID 16709410
Nrxn1 (Neurexin-1): listed by CellChatDB v2, ConnectomeDB2025, NicheNet v1; NRXN signalling; cell-cell contact; inferred from the human pair; predicted; PMID 21628410, 11470830
Lama3 (Laminin subunit alpha-3): listed by CellChatDB v2, LIANA mouse consensus; LAMININ signalling; ecm-receptor; KEGG: mmu04512
Lamc2 (Laminin subunit gamma-2): listed by CellChatDB v2, LIANA mouse consensus; LAMININ signalling; ecm-receptor; KEGG: mmu04512
Nrxn2 (Neurexin-2): listed by CellChatDB v2, ConnectomeDB2025; NRXN signalling; cell-cell contact; inferred from the human pair; PMID 21628410, 11470830
E9PZ16: listed by OmniPath ligrecextra; stimulation; PMID 25646087
F8VQJ3: listed by OmniPath ligrecextra; stimulation; PMID 16709410
G5E874: listed by OmniPath ligrecextra; stimulation
Itgb1 (Integrin beta-1): listed by NicheNet v1; predicted
M0QWP1: listed by OmniPath ligrecextra; stimulation; PMID 30478082, 28581497, 7531888
Nrxn3 (Neurexin-3): listed by ConnectomeDB2025; inferred from the human pair; PMID 11470830
Psen1 (Presenilin-1): listed by NicheNet v1; predicted
Tnf (Tumor necrosis factor): listed by NicheNet v1; predicted

Receptor: Dag1
Protein name: Dystroglycan 1